SERPINA1
Organism: Homo sapiens

Complexes listed under this subunit:
- SERPINA1-CTSG complex: SERPINA1, CTSG [CORUM, Compleat; PMID 15131125]
- SERPINA1-ELA2 complex: SERPINA1, ELANE [CORUM, Compleat; PMID 15131125]
- SERPINA1 x2 [PDB; PDB:8api, PDB:3ndf, PDB:1d5s, PDB:7api, PDB:3ndd, PDB:6i3z, PDB:9ggp, PDB:3dru]